# N1x-N1y:*-C1b:C1x+P1a-C1x+P1a
KEGG reaction class RC02229 (atom-type changes at the reaction centre, the different atoms and the matched atoms)

[Substrate-product pairs]
* Ifosfamide / Dechloroethylcyclophosphamide

[Reactions]
* Ifosfamide <=> Dechloroethylcyclophosphamide + Chloroacetaldehyde (R08286)

[Orthologs]
* cytochrome P450 family 3 subfamily A4 [EC:1.14.13.32 1.14.14.55 1.14.14.56 1.14.14.57 1.14.14.73 1.14.14.-] (K17689)
* cytochrome P450 family 3 subfamily A5 [EC:1.14.14.1] (K17690)
* cytochrome P450 family 2 subfamily B6 [EC:1.14.14.-] (K17709)
